Therapeutic approaches to tackle toxicity and/or aggregation in yeast models of HD
Studying Huntington’s Disease in Yeast: From Mechanisms to Pharmacological Approaches. Sebastian Hofer, et al. Front Mol Neurosci. 2018;11:318. PMC6131589, FIGURE 2

Therapeutic approaches to tackle toxicity and/or aggregation in yeast models of HD. Yeast has long served as a tool to identify pharmacological agents against HD. Here, important processes (aggregation and kynurenine pathway) of HD toxicity in yeast are depicted. Prominent approaches previously used in yeast are the application of the polyphenol epigallocatechin-3-gallate (EGCG), intrabodies or the small molecule C2-8, all in order to reduce intracellular aggregation load. The KMO inhibitor Ro 61-8048 was used to modulate the course of tryptophan degradation via the kynurenine pathway, which is heavily implicated in HD, leading to less cell death. AB (here intrabody), EGCG (epigallocatechin-3-gallate), KMO (kynurenine 3-monooxygenase).
